Curated chemical-gene interactions, Comparative Toxicogenomics Database (part 3 of 5)
Organism: Homo sapiens

- [the compound co-treated with Sertraline] results in increased expression of ERVW-1 mRNA (PMID 29679653)
- Valproic Acid inhibits the reaction [the compound results in increased expression of ERVW-1 mRNA] (PMID 37385477)
- the compound inhibits the reaction [F2 protein results in increased uptake of Manganese] (PMID 2125206)
- [the compound co-treated with 6-(4-chlorophenyl)imidazo(2,1-b)(1,3)thiazole-5-carbaldehyde O-(3,4-dichlorobenzyl)oxime] results in increased expression of FASN mRNA (PMID 30364229)
- [the compound co-treated with Leflunomide] results in increased expression of FASN mRNA (PMID 30364229)
- [the compound co-treated with teriflunomide] results in increased expression of FASN mRNA (PMID 30364229)
- the compound inhibits the reaction [FGF10 protein results in increased phosphorylation of MAPK1 protein] (PMID 12533312, 14975937)
- the compound inhibits the reaction [FGF10 protein results in increased phosphorylation of MAPK3 protein] (PMID 12533312, 14975937)
- FGF9 protein inhibits the reaction [the compound promotes the reaction [IGF1 protein results in increased abundance of Estradiol]] (PMID 22798350)
- FGF9 protein inhibits the reaction [IGF1 protein promotes the reaction [the compound results in increased abundance of Progesterone]] (PMID 22798350)
- the compound promotes the reaction [Dexamethasone results in increased expression of FKBP5 mRNA] (PMID 19255438)
- FST protein inhibits the reaction [INHBA protein inhibits the reaction [the compound results in increased secretion of Progesterone]] (PMID 18936084)
- the compound inhibits the reaction [Leflunomide results in increased expression of G6PC1 mRNA] (PMID 30364229)
- the compound inhibits the reaction [teriflunomide results in increased expression of G6PC1 mRNA] (PMID 30364229)
- Calcium promotes the reaction [the compound results in increased secretion of GAST protein] (PMID 9277405)
- Nitrendipine inhibits the reaction [the compound results in increased secretion of GAST protein] (PMID 9277405)
- the compound results in increased acetylation of and results in increased activity of GCM1 protein (PMID 16166624)
- N-(2-(4-bromocinnamylamino)ethyl)-5-isoquinolinesulfonamide inhibits the reaction [the compound results in increased activity of GCM1 protein] (PMID 16166624)
- trichostatin A promotes the reaction [the compound results in increased acetylation of and results in increased activity of GCM1 protein] (PMID 16166624)
- Valproic Acid inhibits the reaction [the compound results in increased expression of GCM1 mRNA] (PMID 37385477)
- Valproic Acid inhibits the reaction [the compound results in decreased expression of GJA1 mRNA] (PMID 37385477)
- the compound binds to and results in increased activity of GPBAR1 protein (PMID 17963371)
- [the compound binds to and results in increased activity of GPBAR1 protein] which results in increased abundance of Cyclic AMP (PMID 17963371)
- GSTA3 protein affects the reaction [the compound results in increased chemical synthesis of Progesterone] (PMID 18426392)
- the compound inhibits the reaction [IL6 protein results in increased expression of HAMP mRNA] (PMID 25633564)
- [3-Hydroxybutyric Acid results in increased activity of HCAR2 protein] inhibits the reaction [the compound results in increased abundance of Cyclic AMP] (PMID 19223991)
- [Niacin results in increased activity of HCAR2 protein] inhibits the reaction [the compound results in increased abundance of Cyclic AMP] (PMID 19223991)
- [Nicotinic Acids binds to and results in increased activity of HCAR2 protein] inhibits the reaction [the compound results in increased abundance of Cyclic AMP] (PMID 17124637)
- Pertussis Toxin inhibits the reaction [[Nicotinic Acids binds to and results in increased activity of HCAR2 protein] inhibits the reaction [the compound results in increased abundance of Cyclic AMP]] (PMID 17124637)
- [cobaltous chloride co-treated with Valproic Acid co-treated with the compound] results in increased expression of HIF1A protein (PMID 38296531)
- Valproic Acid inhibits the reaction [the compound results in increased expression of HIF1A protein] (PMID 38296531)
- cobaltous chloride inhibits the reaction [Valproic Acid inhibits the reaction [the compound results in increased expression of HK2 mRNA]] (PMID 38296531)
- Valproic Acid inhibits the reaction [the compound results in increased expression of HK2 mRNA] (PMID 38296531)
- [the compound co-treated with Ketoconazole] results in decreased expression of HMGCR mRNA (PMID 16935330)
- [the compound co-treated with triptolide] results in decreased expression of HMGCR mRNA (PMID 31557376)
- the compound inhibits the reaction [Caffeine results in increased expression of HMGCR mRNA] (PMID 30825513)
- Valproic Acid affects the reaction [the compound affects the expression of HMGCR mRNA] (PMID 20726872)
- the compound inhibits the reaction [Caffeine results in increased expression of HMGCS1 mRNA] (PMID 30825513)
- N-(2-(4-bromocinnamylamino)ethyl)-5-isoquinolinesulfonamide inhibits the reaction [the compound results in increased expression of HMOX1 protein] (PMID 19483313)
- Dimaprit inhibits the reaction [HRH2 protein promotes the reaction [the compound results in increased abundance of Cyclic AMP]] (PMID 9187264)
- HRH2 protein promotes the reaction [the compound results in increased abundance of Cyclic AMP] (PMID 9187264)
- the compound inhibits the reaction [1,7-dimethylxanthine results in decreased expression of and results in decreased activity of HSD11B2 protein] (PMID 22701600)
- the compound inhibits the reaction [1,7-dimethylxanthine results in decreased expression of HSD11B2 mRNA] (PMID 22701600)
- the compound inhibits the reaction [Caffeine results in decreased expression of and results in decreased activity of HSD11B2 protein] (PMID 22701600)
- the compound inhibits the reaction [Caffeine results in decreased expression of HSD11B2 mRNA] (PMID 22701600)
- the compound inhibits the reaction [Ethanol results in decreased expression of HSD11B2 mRNA] (PMID 29802914)
- the compound inhibits the reaction [Ethanol results in decreased expression of HSD11B2 protein] (PMID 29802914)
- Ethanol inhibits the reaction [the compound results in increased expression of HSD11B2 mRNA] (PMID 29802914)
- Ethanol inhibits the reaction [the compound results in increased expression of HSD11B2 protein] (PMID 29802914)
- [the compound co-treated with Aminoglutethimide] results in decreased expression of HSD17B1 mRNA (PMID 16935330)
- [the compound co-treated with Metyrapone] results in decreased expression of HSD17B1 mRNA (PMID 16935330)
- Valproic Acid affects the reaction [the compound affects the expression of HSD17B1 mRNA] (PMID 20726872)
- Aminoglutethimide inhibits the reaction [the compound results in increased expression of HSD17B4 mRNA] (PMID 16935330)
- Ketoconazole promotes the reaction [the compound results in increased expression of HSD17B4 mRNA] (PMID 16935330)
- Valproic Acid affects the reaction [the compound affects the expression of HSD17B4 mRNA] (PMID 20726872)
- Apigenin inhibits the reaction [the compound results in increased expression of HSD3B2 mRNA] (PMID 23370353)
- [the compound co-treated with Ketoconazole] results in decreased expression of HSD3B2 mRNA (PMID 16935330)
- [the compound co-treated with Metyrapone] results in decreased expression of HSD3B2 mRNA (PMID 16935330)
- [the compound co-treated with triptolide] results in decreased expression of HSD3B2 mRNA (PMID 31557376)
- daidzein inhibits the reaction [the compound results in increased expression of HSD3B2 mRNA] (PMID 23370353)
- Hexachlorocyclohexane inhibits the reaction [the compound results in increased expression of HSD3B2 mRNA] (PMID 17080404)
- Valproic Acid inhibits the reaction [the compound results in increased expression of HSD3B2 mRNA] (PMID 20726872)
- HSPA5 protein results in increased susceptibility to the compound (PMID 22912664)
- Arachidonic Acid metabolite inhibits the reaction [HTR1A protein inhibits the reaction [the compound results in increased abundance of Cyclic AMP]] (PMID 11356925)
- HTR1A protein inhibits the reaction [the compound results in increased abundance of Cyclic AMP] (PMID 11356925)
- [JB-788 binds to and results in increased activity of HTR1A protein] inhibits the reaction [the compound results in increased abundance of Cyclic AMP] (PMID 20580787)
- Melitten inhibits the reaction [HTR1A protein inhibits the reaction [the compound results in increased abundance of Cyclic AMP]] (PMID 11356925)
- HTR1B affects the reaction [almotriptan inhibits the reaction [the compound results in increased abundance of Cyclic AMP]] (PMID 11134654)
- [Bromocriptine binds to and results in decreased activity of HTR7 protein] inhibits the reaction [the compound results in increased abundance of Cyclic AMP] (PMID 19509219)
- [Lisuride binds to and results in decreased activity of HTR7 protein] inhibits the reaction [the compound results in increased abundance of Cyclic AMP] (PMID 19509219)
- [Metergoline binds to and results in decreased activity of HTR7 protein] inhibits the reaction [the compound results in increased abundance of Cyclic AMP] (PMID 19509219)
- [Methiothepin binds to and results in decreased activity of HTR7 protein] inhibits the reaction [the compound results in increased abundance of Cyclic AMP] (PMID 19509219)
- [Paliperidone Palmitate binds to and results in decreased activity of HTR7 protein] inhibits the reaction [the compound results in increased abundance of Cyclic AMP] (PMID 19509219)
- [Risperidone binds to and results in decreased activity of HTR7 protein] inhibits the reaction [the compound results in increased abundance of Cyclic AMP] (PMID 19509219)
- the compound inhibits the reaction [IFNG protein promotes the reaction [Decitabine results in increased expression of PLA2G2A protein]] (PMID 18953428)
- the compound promotes the reaction [IGF1 protein results in increased abundance of Estradiol] (PMID 22798350)
- IGF1 protein promotes the reaction [the compound results in increased abundance of Progesterone] (PMID 22798350)
- [Medroxyprogesterone Acetate co-treated with Estradiol co-treated with the compound] results in increased expression of IGFBP1 mRNA (PMID 31154070)
- the compound promotes the reaction [IL1B protein results in increased expression of PTGS2 protein] (PMID 11112151)
- the compound inhibits the reaction [Itraconazole results in decreased expression of IL4 mRNA] (PMID 11886533)
- the compound inhibits the reaction [Itraconazole results in decreased secretion of IL4 protein] (PMID 11886533)
- the compound inhibits the reaction [Ketoconazole results in decreased expression of IL4 mRNA] (PMID 11886533)
- the compound inhibits the reaction [Ketoconazole results in decreased secretion of IL4 protein] (PMID 11886533)
- the compound inhibits the reaction [Miconazole results in decreased expression of IL4 mRNA] (PMID 11886533)
- the compound inhibits the reaction [Miconazole results in decreased secretion of IL4 protein] (PMID 11886533)
- the compound inhibits the reaction [Terbinafine results in decreased expression of IL4 mRNA] (PMID 11886533)
- the compound inhibits the reaction [Terbinafine results in decreased secretion of IL4 protein] (PMID 11886533)
- the compound inhibits the reaction [Tolnaftate results in decreased expression of IL4 mRNA] (PMID 11886533)
- the compound inhibits the reaction [Tolnaftate results in decreased secretion of IL4 protein] (PMID 11886533)
- the compound inhibits the reaction [Itraconazole results in decreased expression of IL5 mRNA] (PMID 11886533)
- the compound inhibits the reaction [Itraconazole results in decreased secretion of IL5 protein] (PMID 11886533)
- the compound inhibits the reaction [Ketoconazole results in decreased expression of IL5 mRNA] (PMID 11886533)
- the compound inhibits the reaction [Ketoconazole results in decreased secretion of IL5 protein] (PMID 11886533)
- the compound inhibits the reaction [Miconazole results in decreased expression of IL5 mRNA] (PMID 11886533)
- the compound inhibits the reaction [Miconazole results in decreased secretion of IL5 protein] (PMID 11886533)
- the compound inhibits the reaction [Terbinafine results in decreased expression of IL5 mRNA] (PMID 11886533)
- the compound inhibits the reaction [Terbinafine results in decreased secretion of IL5 protein] (PMID 11886533)
- the compound inhibits the reaction [Tolnaftate results in decreased expression of IL5 mRNA] (PMID 11886533)
- the compound inhibits the reaction [Tolnaftate results in decreased secretion of IL5 protein] (PMID 11886533)
- the compound promotes the reaction [Lipopolysaccharides results in increased secretion of IL6 protein] (PMID 20388727)
- the compound promotes the reaction [TNF protein results in increased expression of IL6 mRNA] (PMID 24771768)
- INHBA protein inhibits the reaction [the compound results in increased secretion of Progesterone] (PMID 18936084)
- S-(1,2-dichlorovinyl)cysteine inhibits the reaction [the compound results in increased expression of KYAT1 mRNA] (PMID 37544576)
- the compound inhibits the reaction [Caffeine results in decreased expression of LEP mRNA] (PMID 26367767)
- [Cadmium Chloride results in increased abundance of Cadmium] inhibits the reaction [the compound results in increased expression of LGALS13 mRNA] (PMID 35908931)
- N-(2-(4-bromocinnamylamino)ethyl)-5-isoquinolinesulfonamide inhibits the reaction [the compound results in increased expression of LGALS13 mRNA] (PMID 35908931)
- 3-((3-trifluoromethyl)phenyl)-5-((3-carboxyphenyl)methylene)-2-thioxo-4-thiazolidinone inhibits the reaction [the compound results in increased secretion of LYZ protein] (PMID 15234967)
- [Thapsigargin co-treated with the compound] results in increased secretion of LYZ protein (PMID 15234967)
- the compound inhibits the reaction [Hydrogen Peroxide results in increased phosphorylation of MAPK1 protein] (PMID 14975937)
- the compound inhibits the reaction [Shiga Toxin results in increased activity of MAPK1 protein] (PMID 11675405)
- the compound inhibits the reaction [Hydrogen Peroxide results in increased phosphorylation of MAPK3 protein] (PMID 14975937)
- the compound inhibits the reaction [Shiga Toxin results in increased activity of MAPK3 protein] (PMID 11675405)
- Valproic Acid inhibits the reaction [the compound results in increased expression of MC2R mRNA] (PMID 20726872)
- Valproic Acid inhibits the reaction [the compound results in decreased expression of NR0B1 mRNA] (PMID 20726872)
- 666-15 compound inhibits the reaction [the compound results in increased expression of NR4A2 mRNA] (PMID 26023867)
- [the compound co-treated with Theophylline] inhibits the reaction [Etoposide results in increased cleavage of PARP1 protein] (PMID 9454737)
- the compound inhibits the reaction [Leflunomide results in increased expression of PCK1 mRNA] (PMID 30364229)
- the compound inhibits the reaction [teriflunomide results in increased expression of PCK1 mRNA] (PMID 30364229)
- [the compound co-treated with Diethylhexyl Phthalate] affects the expression of PGBD3 mRNA (PMID 35892601)
- perfluorooctane sulfonic acid inhibits the reaction [the compound results in increased expression of PGF mRNA] (PMID 33144174)
- [the compound co-treated with Diethylhexyl Phthalate] affects the expression of PHOSPHO2-KLHL23 mRNA (PMID 35892601)
- 1-Methyl-3-isobutylxanthine promotes the reaction [the compound results in increased expression of and results in increased activity of PNPLA6 protein] (PMID 20380879)
- [the compound co-treated with 1-Methyl-3-isobutylxanthine] results in increased expression of PNPLA6 mRNA (PMID 20380879)
- the compound results in increased expression of and results in increased activity of PNPLA6 protein (PMID 20380879)
- Cycloheximide inhibits the reaction [[the compound co-treated with 1-Methyl-3-isobutylxanthine] results in increased activity of PNPLA6 protein] (PMID 20380879)
- Cycloheximide inhibits the reaction [the compound results in increased activity of PNPLA6 protein] (PMID 20380879)
- [the compound co-treated with Diethylhexyl Phthalate] affects the expression of POC1B-GALNT4 mRNA (PMID 35892601)
- Capsaicin inhibits the reaction [the compound results in increased phosphorylation of PPP1R12A protein] (PMID 21474433)
- capsazepine inhibits the reaction [the compound results in increased phosphorylation of PPP1R12A protein] (PMID 21474433)
- S-(1,2-dichlorovinyl)cysteine inhibits the reaction [the compound results in increased expression of PRDX2 mRNA] (PMID 36336211)
- PRKACB protein mutant form results in increased susceptibility to [the compound co-treated with 1-Methyl-3-isobutylxanthine] (PMID 29669941)
- [PRKACB protein mutant form results in increased susceptibility to [the compound co-treated with 1-Methyl-3-isobutylxanthine]] results in decreased stability of [PRKACB protein mutant form binds to PRKAR1A protein] (PMID 29669941)
- [PRKACB protein mutant form results in increased susceptibility to [the compound co-treated with 1-Methyl-3-isobutylxanthine]] results in decreased stability of [PRKACB protein mutant form binds to PRKAR1B protein] (PMID 29669941)
- Cannabidiol inhibits the reaction [[Medroxyprogesterone Acetate co-treated with Estradiol co-treated with the compound] results in increased expression of PRL mRNA] (PMID 31154070)
- Cannabidiol inhibits the reaction [[Medroxyprogesterone Acetate co-treated with Estradiol co-treated with the compound] results in increased secretion of PRL protein] (PMID 31154070)
- Cannabinol inhibits the reaction [[Medroxyprogesterone Acetate co-treated with Estradiol co-treated with the compound] results in increased expression of PRL mRNA] (PMID 31154070)
- Cannabinol inhibits the reaction [[Medroxyprogesterone Acetate co-treated with Estradiol co-treated with the compound] results in increased secretion of PRL protein] (PMID 31154070)
- Dronabinol inhibits the reaction [[Medroxyprogesterone Acetate co-treated with Estradiol co-treated with the compound] results in increased expression of PRL mRNA] (PMID 31154070)
- Dronabinol inhibits the reaction [[Medroxyprogesterone Acetate co-treated with Estradiol co-treated with the compound] results in increased secretion of PRL protein] (PMID 31154070)
- [Medroxyprogesterone Acetate co-treated with Estradiol co-treated with the compound] results in increased expression of PRL mRNA (PMID 31154070)
- [Medroxyprogesterone Acetate co-treated with Estradiol co-treated with the compound] results in increased secretion of PRL protein (PMID 31154070)
- Rimonabant inhibits the reaction [Dronabinol inhibits the reaction [[Medroxyprogesterone Acetate co-treated with Estradiol co-treated with the compound] results in increased expression of PRL mRNA]] (PMID 31154070)
- the compound promotes the reaction [bisperoxovanadium results in increased expression of PTGS2 mRNA] (PMID 12493747)
- [the compound co-treated with Theophylline] inhibits the reaction [Etoposide results in decreased phosphorylation of RB1 protein] (PMID 9454737)
- [the compound co-treated with Diethylhexyl Phthalate] affects the expression of RPL36A-HNRNPH2 mRNA (PMID 35892601)
- [Cadmium Chloride results in increased abundance of Cadmium] inhibits the reaction [the compound results in increased expression of SDC1 mRNA] (PMID 35908931)
- [the compound co-treated with Rolipram] inhibits the reaction [lipopolysaccharide, Escherichia coli O111 B4 results in increased expression of SELE protein] (PMID 8780174)
- [the compound co-treated with Rolipram] inhibits the reaction [Tetradecanoylphorbol Acetate results in increased expression of SELE protein] (PMID 8780174)
- [the compound co-treated with Rolipram] inhibits the reaction [TNF protein results in increased expression of SELE protein] (PMID 8780174)
- [the compound co-treated with Rolipram] inhibits the reaction [TNF protein results in increased secretion of SELE protein] (PMID 8780174)
- the compound inhibits the reaction [Caffeine results in decreased expression of SIRT1 mRNA] (PMID 30825513)
- Valproic Acid promotes the reaction [the compound results in decreased expression of SLC1A5 protein] (PMID 37385477)
- cobaltous chloride inhibits the reaction [Valproic Acid inhibits the reaction [the compound results in increased expression of SLC2A1 protein]] (PMID 38296531)
- Valproic Acid inhibits the reaction [the compound results in increased expression of SLC2A1 protein] (PMID 38296531)
- the compound promotes the reaction [Fructose results in increased expression of SLC2A5 mRNA] (PMID 12820898)
- the compound promotes the reaction [Glucose results in increased expression of SLC2A5 mRNA] (PMID 12820898)
- the compound inhibits the reaction [[Tretinoin co-treated with Hydrocortisone] results in increased activity of SLC5A5 protein] (PMID 16439463)
- 2-(2-chloro-4-iodophenylamino)-N-cyclopropylmethoxy-3,4-difluorobenzamide inhibits the reaction [[[the compound co-treated with Rolipram] results in increased abundance of Cyclic AMP] which results in increased expression of SOCS3 protein] (PMID 23782265)
- [[the compound co-treated with Rolipram] results in increased abundance of Cyclic AMP] which results in increased expression of SOCS3 protein (PMID 23782265)
- dorsomorphin inhibits the reaction [[[the compound co-treated with Rolipram] results in increased abundance of Cyclic AMP] which results in increased expression of SOCS3 protein] (PMID 23782265)
- the compound promotes the reaction [Diethylhexyl Phthalate results in decreased expression of SREBF1 protein] (PMID 37536456)
- the compound inhibits the reaction [Caffeine results in increased expression of SREBF2 mRNA] (PMID 30825513)
- [SST protein co-treated with SSTR2 protein] inhibits the reaction [the compound results in increased chemical synthesis of Cyclic AMP] (PMID 22056254)
- [64Cu-CB-TE2A-Y3-TATE co-treated with SSTR2 protein] inhibits the reaction [the compound results in increased chemical synthesis of Cyclic AMP] (PMID 22056254)
- [the compound co-treated with Diethylhexyl Phthalate] results in increased expression of STAR protein (PMID 35892601)
- Hexachlorocyclohexane inhibits the reaction [the compound results in increased expression of STAR mRNA] (PMID 17080404)
- Valproic Acid inhibits the reaction [the compound results in increased expression of STAR mRNA] (PMID 20726872)
- [the compound co-treated with Diethylhexyl Phthalate] affects the expression of SULT1A3 mRNA (PMID 35892601)
- [the compound co-treated with Diethylhexyl Phthalate] affects the expression of SULT1A4 mRNA (PMID 35892601)
- Hexachlorocyclohexane promotes the reaction [the compound results in decreased expression of SULT2A1 mRNA] (PMID 17080404)
- the compound inhibits the reaction [Dronabinol results in increased expression of TGFB1 protein] (PMID 11779138)
- the compound inhibits the reaction [3,4-dihydroxyphenylethanol promotes the reaction [Lipopolysaccharides results in increased secretion of TNF protein]] (PMID 25866079)
- the compound inhibits the reaction [Lipopolysaccharides results in increased secretion of TNF protein] (PMID 20388727)
- the compound inhibits the reaction [Shiga Toxin results in increased expression of TNF mRNA] (PMID 11675405)
- [the compound co-treated with Diethylhexyl Phthalate] affects the expression of TPTEP2-CSNK1E mRNA (PMID 35892601)
- the compound promotes the reaction [Capsaicin results in increased activity of TRPV1] (PMID 12886029)
- the compound promotes the reaction [Capsaicin results in increased activity of TRPV1 protein] (PMID 17913835)
- the compound results in increased expression of and results in increased activity of TYR protein (PMID 28601556)
- Particulate Matter inhibits the reaction [the compound results in increased expression of TYR mRNA] (PMID 23700242)
- [Resveratrol co-treated with the compound] results in decreased activity of TYR protein (PMID 17460731)
- [Zinc analog co-treated with Copper analog] inhibits the reaction [the compound results in increased expression of TYR mRNA] (PMID 23700242)
- Particulate Matter inhibits the reaction [the compound results in increased expression of TYRP1 mRNA] (PMID 23700242)
- [Zinc analog co-treated with Copper analog] inhibits the reaction [the compound results in increased expression of TYRP1 mRNA] (PMID 23700242)
- USF1 gene polymorphism promotes the reaction [the compound results in increased metabolism of Lipids] (PMID 15985485)
- USF1 protein affects the reaction [the compound results in increased metabolism of Lipids] (PMID 15985485)
- N-(2-(4-bromocinnamylamino)ethyl)-5-isoquinolinesulfonamide inhibits the reaction [the compound results in increased phosphorylation of VASP protein] (PMID 32409581)
- [the compound co-treated with 1-Methyl-3-isobutylxanthine] results in increased expression of XIAP mRNA (PMID 21255191)
- [the compound co-treated with 1-Methyl-3-isobutylxanthine] results in increased expression of XIAP protein (PMID 21255191)
- [[the compound co-treated with 1-Methyl-3-isobutylxanthine] results in increased expression of XIAP protein] which results in decreased susceptibility to Cisplatin (PMID 21255191)

Effects on cell and tissue processes:
- the compound promotes the reaction [Sodium Fluoride results in increased activation of adenylate cyclase activity], in Thyroid Gland, Subcellular Fractions, Cell Membrane (PMID 2986305)
- the compound promotes the reaction [TSHB protein results in increased activation of adenylate cyclase activity], in Thyroid Gland, Subcellular Fractions, Cell Membrane (PMID 2986305)
- the compound results in increased activation of adenylate cyclase activity, in Thyroid Gland, Subcellular Fractions, Cell Membrane (PMID 2986305)
- the compound results in increased activation of adenylate cyclase activity, in Trabecular Meshwork, Subcellular Fractions (PMID 8103041)
- the compound results in increased activation of adenylate cyclase activity, in Adrenal Cortex, Cell Line, Tumor (PMID 25871633)
- the compound results in increased activation of adenylate cyclase activity, in Neutrophils, Cells, Cultured (PMID 21457779)
- the compound results in increased activation of adenylate cyclase activity, in HEK293 Cells (PMID 27194477)
- [the compound results in increased activation of adenylate cyclase activity] which results in increased abundance of Cyclic AMP, in HEK293 Cells (PMID 27194477)
- Sodium Fluoride promotes the reaction [the compound results in increased activation of adenylate cyclase activity], in Thyroid Gland, Subcellular Fractions, Cell Membrane (PMID 2986305)
- the compound results in increased adenylate cyclase activity, in Adrenal Cortex (PMID 35987080)
- fluorene-9-bisphenol inhibits the reaction [the compound results in increased adenylate cyclase activity], in Adrenal Cortex (PMID 35987080)
- the compound results in increased apoptotic DNA fragmentation, in Aorta, Myocytes, Smooth Muscle (PMID 10642304)

Compound: Colforsin (MeSH D005576)
